# FruR regulon

Organism: Bifidobacterium animalis subsp. lactis AD011
Source: RegPrecise 3
Regulator type: Transcription factor
Size: 2 genes in 1 operons
Method: comparative genomics reconstruction; positions are relative to the first gene's start codon

Regulated operons:
- fruR-fruK. Sites: ATGTATTAACTGCGTTAATATAT at -96 (score 7.3); ATATATAAACATCGTTAACACAT at -79 (score 5.6). Genes: fruR (BLA_0755): Transcriptional regulator of fructose utilization, ROK family; fruK (BLA_0756): Fructokinase (EC 2.7.1.4).

Biological process: Fructose utilization
Regulator family: ROK
Regulator locus tag: BLA_0755
Regulog: FruR - Bifidobacteriaceae
